Organism: Nitratidesulfovibrio vulgaris (strain ATCC 29579 / DSM 644 / CCUG 34227 / NCIMB 8303 / VKM B-1760 / Hildenborough) (Desulfovibrio vulgaris)

Sub-pathway: L-valine from pyruvate
Step 2 of 4: Ketol-acid reductoisomerase (NADP(+)), gene ilvC (DVU_1378), UniProt Q72CA6, EC 1.1.1.86
  (2R)-2,3-dihydroxy-3-methylbutanoate + NADP(+) = (2S)-2-acetolactate + NADPH + H(+) [RHEA:22068]
  (2R,3R)-2,3-dihydroxy-3-methylpentanoate + NADP(+) = (S)-2-ethyl-2-hydroxy-3-oxobutanoate + NADPH + H(+) [RHEA:13493]
  Cofactors: Mg(2+)
  Evidence for the pathway: by sequence model
Step 3 of 4: Dihydroxy-acid dehydratase, gene ilvD (DVU_3373), UniProt Q725Q1, EC 4.2.1.9
  (2R)-2,3-dihydroxy-3-methylbutanoate => 3-methyl-2-oxobutanoate + H2O [RHEA:24809]
  (2R,3R)-2,3-dihydroxy-3-methylpentanoate => (S)-3-methyl-2-oxopentanoate + H2O [RHEA:27694]
  Cofactors: [2Fe-2S] cluster, Mg(2+)
  Evidence for the pathway: by sequence model

Pathway: L-valine biosynthesis (amino-acid biosynthesis) in Nitratidesulfovibrio vulgaris (strain ATCC 29579 / DSM 644 / CCUG 34227 / NCIMB 8303 / VKM B-1760 / Hildenborough) (Desulfovibrio vulgaris).
